Curated chemical-gene interactions, Comparative Toxicogenomics Database
Organism: Homo sapiens

The compound results in decreased activity of protein:
- ACHE, PNPLA6 (PMID 16766477)
- BCHE (PMID 28299395)
- PLB1 (PMID 36336212)

The compound binds to protein:
- DDC, GAD1, GAD2, HDC (PMID 35151785)

The compound results in decreased expression of protein:
- GAP43, NEFH, SYN1, SYP (PMID 27939611)

Interactions in context:
- Metoclopramide inhibits the reaction [the compound binds to and results in decreased activity of ACHE protein] (PMID 15052610)
- Metoclopramide inhibits the reaction [the compound results in decreased activity of ACHE protein] (PMID 16193528)
- the compound binds to and results in decreased activity of ACHE protein (PMID 14635269, 15052610)
- Metoclopramide inhibits the reaction [the compound binds to and results in decreased activity of BCHE protein] (PMID 15052610)
- the compound binds to and results in decreased activity of BCHE protein (PMID 15052610)
- the compound inhibits the reaction [BCHE protein results in increased hydrolysis of acetylthiocholine iodide] (PMID 28299395)
- the compound inhibits the reaction [BCHE protein results in increased hydrolysis of phenyl valerate] (PMID 28299395)
- the compound binds to [DDC protein binds to Pyridoxal Phosphate] (PMID 35151785)
- the compound binds to [GAD1 protein binds to Pyridoxal Phosphate] (PMID 35151785)
- the compound binds to [GAD2 protein binds to Pyridoxal Phosphate] (PMID 35151785)
- the compound binds to [HDC protein binds to Pyridoxal Phosphate] (PMID 35151785)
- the compound inhibits the reaction [PNPLA6 protein results in increased hydrolysis of phenyl valerate] (PMID 20603202)
- PNPLA6 protein mutant form affects the susceptibility to the compound (PMID 20382209)

Effects on cell and tissue processes:
- the compound results in decreased cell population proliferation, in Neural Stem Cells, Cell Line (PMID 24413757)
- the compound results in decreased lysophospholipase activity, in Neurons, Cell Line, Tumor (PMID 36336212)
- the compound inhibits the reaction [Tretinoin results in increased neuron projection extension], in Neural Stem Cells, Cell Line, Tumor (PMID 27939611)
- the compound affects phospholipid homeostasis, in Neurons, Cell Line, Tumor (PMID 36336212)
- [the compound affects phospholipid homeostasis] which results in decreased abundance of Glycerylphosphorylcholine, in Neurons, Cell Line, Tumor (PMID 36336212)
- the compound inhibits the reaction [Tretinoin results in increased positive regulation of neuron projection development], in Neural Stem Cells, Cell Line, Tumor (PMID 27939611)

Compound: mipafox (MeSH C005238)
